PPARD: pathway-derived functional interactions
Reactome functional interaction network. Organism: Homo sapiens.

- PPARD acts on [activation] CPT1A.
- PPARD acts on [expression control, same complex, shared input] MED1.
- PPARD acts on [expression control] APOA1, CPT1B, CYP4A11, FCER1A, GADD45A, GADD45B, HSD11B1, LIPA, UCP3, VEGFA.
- PPARD acts on and is acted on by [expression control] RELA.
- PPARD is acted on by [catalysis, shared input] TCF7L1, TCF7L2.
- PPARD is acted on by [catalysis] ARID1A, BCL9, CREBBP, CTNNB1, EP300, EP400, HELLS, HLTF, LEF1, PYGO1, PYGO2, SMAD1, SMAD4, SMARCA1, SMARCA2, SMARCA4, SMARCA5, SMARCAL1, SMARCB1, SMARCC1, SMARCC2, SMARCD1, SMARCD2, SMARCD3, SMARCE1, SRCAP.
- PPARD is acted on by [expression control] CTCF, RAD21.
- PPARD is functionally linked, without direction, to [same complex, shared input] FABP5, NCOR1, NCOR2, RXRA.
- PPARD is functionally linked, without direction, to [same complex] RXRB, RXRG.